A biochemical reaction

Equation:
L-Carnitine + NADPH + H+ + Oxygen <=> (3R)-3-Hydroxy-4-oxobutanoate + Trimethylamine + NADP+ + H2O

Compounds:
* H2O (C00001, H2O)
* NADPH (C00005, C21H30N7O17P3)
* NADP+ (C00006, C21H29N7O17P3)
* Oxygen (C00007, O2)
* H+ (C00080, H)
* L-Carnitine (C00318, C7H15NO3)
* Trimethylamine (C00565, C3H9N)
* (3R)-3-Hydroxy-4-oxobutanoate (C21761, C4H6O4)

Substrate-product pairs:
* L-Carnitine / (3R)-3-Hydroxy-4-oxobutanoate (RC03505)

This reaction is L-carnitine,NADPH:oxygen oxidoreductase (trimethylamine-forming).
KEGG reaction R11911

Enzymes:
* carnitine monooxygenase (EC 1.14.13.239)

Comment:
* NADH (see R11875)

Cross-references:
* RHEA: 55371
